Organism: Bacillus cereus (strain ATCC 14579 / DSM 31 / CCUG 7414 / JCM 2152 / NBRC 15305 / NCIMB 9373 / NCTC 2599 / NRRL B-3711)

Sub-pathway: L-leucine from 3-methyl-2-oxobutanoate
Step 2 of 4: 3-isopropylmalate dehydratase large subunit, gene leuC (BC_1402), UniProt Q81G10, EC 4.2.1.33
  (2R,3S)-3-isopropylmalate = (2S)-2-isopropylmalate [RHEA:32287]
  Cofactors: [4Fe-4S] cluster
  Evidence for the pathway: by sequence model
Step 2 of 4: 3-isopropylmalate dehydratase small subunit, gene leuD (BC_1403), UniProt Q81G09, EC 4.2.1.33
  (2R,3S)-3-isopropylmalate = (2S)-2-isopropylmalate [RHEA:32287]
  Function: Catalyzes the isomerization between 2-isopropylmalate and 3-isopropylmalate, via the formation of 2-isopropylmaleate.
  Evidence for the pathway: by sequence model
Step 3 of 4: 3-isopropylmalate dehydrogenase, gene leuB (BC_1401), UniProt Q81G11, EC 1.1.1.85
  (2R,3S)-3-isopropylmalate + NAD(+) = 4-methyl-2-oxopentanoate + CO2 + NADH [RHEA:32271]
  Cofactors: Mg(2+), Mn(2+)
  Location: Cytoplasm
  Evidence for the pathway: by sequence model

Pathway: L-leucine biosynthesis (amino-acid biosynthesis) in Bacillus cereus (strain ATCC 14579 / DSM 31 / CCUG 7414 / JCM 2152 / NBRC 15305 / NCIMB 9373 / NCTC 2599 / NRRL B-3711).
